phospholipases (LIPASYN-PWY)

Organism: Pseudomonas aeruginosa PAO1
Source: PAMDB

Proteins
Tle5 PldA (tle5, PA3487); phospholipase C, PlcB (plcB, PA0026)

Metabolites
D-myo-inositol+(1,4,5)-trisphosphate; phosphocholine; H2O; choline; H+